Pln (phospholamban)
Rattus norvegicus, PhosphoSitePlus regulatory sites

Protein type: Inhibitor; Membrane protein, integral
UniProt: P61016

Modified sites with a known effect (3):
- S16 phosphorylation: RSAIRRAsTIEMPQQ | domain Phospholamban | function: activity, induced; enzymatic activity, induced | note: induces SERCA activity; induced SERCA2a activity; induce calcium uptake | PMID 21447388; 33624728; 33798601
- S16 O-GlcNAc: RSAIRRAsTIEMPQQ | domain Phospholamban | function: molecular association, regulation | protein binding: SERCA2 (induced) | note: PUGNAc tereatment | PMID 20484118
- T17 phosphorylation: SAIRRAStIEMPQQA | domain Phospholamban | function: activity, induced | note: increases SR Ca2+ pump activity; induce calcium uptake | PMID 12355181; 21447388; 38165883
